One subsystem of iIS312_Epimastigote, a genome-scale metabolic model of Trypanosoma cruzi Dm28c: 45 reactions.

Boundary reactions, extracellular space, both ways: H2O; CO2; Ammonium; O2; L-Glutamine; L-Arginine; Urea; L-Phenylalanine; L-Isoleucine; L-Histidine; L-Valine; L-Leucine; L-Lysine; D-Alanine; Ergosterol; L-Serine; Uracil; L-Methionine; L-Cysteine; L-Asparagine; Choline; Citrate; Reduced glutathione; Hydrogen sulfide; Nicotinate; Nicotinamide; Myo-Inositol; Ammonia; Guanine; Deoxyribose; Thymine; Hypoxanthine.

Boundary reactions, extracellular space, enters the system: L-Proline; L-Glutamate; L-Threonine; B DASH D DASH glucose c; A DASH D DASH glucose c; L-Aspartate; Phosphate.

Boundary reactions, extracellular space, leaves the system: Glycerol; Glycine; H+; L-Alanine; Succinate; Acetate.

Subsystem: Extracellular exchange